Organism: Homo sapiens
Source: DisGeNet, disease

Members (5):
1. ADORA1, CASP3, EDN1, EDNRB, NOS2

Category: Subarachnoid Hemorrhage, Spontaneous